Organism: Homo sapiens
Source: UniProt location, location

Members (68):
1. A3GALT2, ABO, APH1A, ASAP2, ATP2C1, B3GALT6, B4GALNT3, B4GALNT4, B4GALT1, B4GALT2, B4GALT3, B4GALT5, B4GALT6, B4GALT7, CANT1, CHPF, CHPF2, CHSY1, CHSY3, COG3, CSGALNACT1, CSGALNACT2, FUT1, FUT2, FUT3, FUT4, FUT5, FUT6, FUT7, FUT8, GAL3ST2, GAL3ST3, GAL3ST4, GALNT1, GALNT2, GALNT3, GGTA1, GOLGA3, GOLGA8A, GOLGA8B, GOLGA8IP, GOLIM4, GOLPH3, GOLPH3L, HACE1, INPP5E, MOB4, NAGPA, NSG1, NSG2
2. PITPNM1, PSENEN, SAR1A, SAR1B, SCFD1, SLC30A5, SORT1, ST3GAL1, ST3GAL2, ST3GAL3, ST3GAL4, ST6GAL1, ST6GAL2, TMED2, TMED3, TMEM115, UXS1, ZDHHC14

Category: Golgi stack membrane